The Presenilin ER Ca2+ Leak Channel (Presenilin) Family (TC 1.A.54)

Transporter Classification Database family. Class 1: Channels/Pores; subclass 1.A: α-Type Channels. 19 transport systems.

1.A.54.1.1  Presenilin-1 (PS-1; PS1; PSEN1; PSNL1; STM-1; E5-1; AD; AD3) of 467 aas and 9 or 10 TMSs in a 6 or 7 + 3 TMS arrangement. Ca2+ leak channel (part of the γ-secretase complex; expression alters the lipid raft composition in neuronal membranes (Eckert and Müller, 2009)). The first 5 TMSs of presenilin-1 are homologous to the 5 TMS CD47 antigenic protein, a constituent of the osteoclast fusion complex (1.N.1.1.1), and CD47 is therefore a presenilin homologue. The active site of gamma-secretase resides in an aqueous catalytic pore within the lipid bilayer and is tapered around the catalytic aspartates (Sato et al. 2006). TMS 6 and TMS 7 contribute to the hydrophilic pore. Residues at the luminal portion of TMS 6 are predicted to form a subsite for substrate or inhibitor binding on the α-helix facing the hydrophilic milieu, whereas those around the GxGD catalytic motif within TMS 7 are water accessible (Sato et al. 2006). Mutations in PSEN1 or PSEN2 (TC# 1.A.5.1.2) can lead to Altzheimer's disease (Romero-Molina et al. 2022).
Example: Presenilin-1 of Homo sapiens (P49768) [Animals]
Substrates: calcium(2+), inorganic cation, peptide
Protein: PSEN1 (P49768) - Presenilin-1 - Homo sapiens (Human) - 9 TMS - Endoplasmic reticulum membrane / Multi-pass membrane protein
Structures: 2KR6, 5A63, 4UIS, 5FN2, 5FN3, 5FN4, 5FN5, 6IDF, 6IYC
OMIM: 104311, 600274, 607822
PMIDs: 7596406, 8641442, 14702039, 12508121, 15489334, 9070286, 8804415, 15274632, 8574969, 9173929, 9144240, 9485372, 9738936, 9437013, 10545183, 10551805, 10593990, 10037471, 10635315, 10206644, 10899933, 10811883, 11226248, 11987239, 11799129, 12058025, 14515347, 12679784, 12740439, 14759258, 14576165, 15341515, 16126725, 17081983, 16305624, 8875251, 9521418, 18691976, 19690332, 8634711, 8634712, 7651536, 7550356, 8733303, 9225696, 9298817, 9172170, 9833068, 9851443, 9851450, 9384602, 9521423, 10200054, 9719376, 9507958, 9831473, 9915968, 10441572, 10090481, 10447269, 10533070, 10025789, 10208579, 10439444, 10631141, 10644793, 11027672, 11094121, 11710891, 11920851, 12048239, 12484344, 12493737, 18485326
Pfam: PF01080

1.A.54.1.2  Presenilin-2 (PS-2; STM-2; E5-2; AD3 LP; AD5 PSN-2) Ca2+ leak channel of 448 aas and 9 TMSs. Presenilins 1 and 2 (PS1 & PS2) are main genetic risk factors of familial Alzheimer's disease (AD) that produce the beta-amyloid (Abeta) peptides. They also function in calcium signaling (Dehury et al. 2019). Mutations in both cause AD. The 9-TMS channel structure is substantially controlled by major dynamics in the hydrophilic loop bridging TMS6 and TMS7, which functions as a "plug" in the PS2 membrane channel. TMS2, TMS6, TMS7 and TMS9 flexibility controls the size of this channel. Most pathogenic PS2 mutations reduce stability relative to random mutations (Dehury et al. 2019).
Example: Presenilin-2 of Homo sapiens (448 aas; P49810) [Animals]
Substrates: calcium(2+)
Protein: PSEN2 (P49810) - Presenilin-2 - Homo sapiens (Human) - 9 TMS - Endoplasmic reticulum membrane / Multi-pass membrane protein
OMIM: 600759, 606889
PMIDs: 7638622, 7651536, 8618867, 8661049, 16710414, 15489334, 8574969, 9437013, 10497236, 10652302, 11799129, 9521418, 19413330, 9384602, 10732806, 10631141
Pfam: PF01080

1.A.54.2.1  Archaeal presenilin homologue (DUF1119; COG3389; PSN). Members of the peptidase A22B superfamily (found in many archaea, but not bacteria, shows some sequence similarity to members of the LIV-E family, e.g., 2.A.78.2.1))
Example: PSN of Haloquadratum walsbyi (339 aas; 9 TMSs; CAJ51633) [Archaea]
Substrates: calcium(2+)
Protein: Q18K19 - PSN aka HQ1505A - Haloquadratum walsbyi (strain DSM 16790) - 9 TMS - Endoplasmic reticulum membrane / Multi-pass membrane protein
PMIDs: 16820047
Pfam: PF06550

1.A.54.2.2  Presenilin homologue (DUF1119) of 301 aas and 9 TMSs with known 3-d structure. The amino-terminal domain, consisting of TM1-6, forms a horseshoe-shaped structure, surrounding TM7-9 of the carboxy-terminal domain. The two catalytic aspartate residues are located on the cytoplasmic side of TMS 6 and TMS 7, spatially close to each other and approximately 8 Å into the lipid membrane surface. Water molecules gain constant access to the catalytic aspartates through a large cavity between the amino- and carboxy-terminal domains. (Li et al. 2013). Both protease and ion channel activities have been demostrated, and these two activities share the same active site (Kuo et al. 2015). Cleavage is controlled by both positional and chemical factors (Naing et al. 2018).
Example: Presenilin homologue of Methanoculleus marisnigri [Euryarchaea]
Substrates: calcium(2+)
Protein: A3CWV0 - Uncharacterized protein - Methanoculleus marisnigri (strain ATCC 35101 / DSM 1498 / JR1) - 8 TMS
Structures: 4HYC, 4HYD, 4HYG, 4Y6K

1.A.54.3.1  Signal peptide peptidase-2A (SPP2A; 523 aas; 8TMSs) There is no evidence for a transport function for this protease. The functions of these SPP and SPPL proteases have been reviewed (Mentrup et al. 2020).
Example: SPP2A of Mus musculus (Q9JJF9) [Animals]
Protein: Sppl2a (Q9JJF9) - Signal peptide peptidase-like 2A - Mus musculus (Mouse) - 9 TMS - Membrane / Multi-pass membrane protein
PMIDs: 15489334
Pfam: PF02225, PF04258

1.A.54.3.2  Signal peptide peptidase like 2A, SPPL2A
Example: SPPL2A of Homo sapiens [Animals]
Substrates: cation
Protein: SPPL2A (Q8TCT8) - Signal peptide peptidase-like 2A - Homo sapiens (Human) - 9 TMS - Late endosome membrane / Multi-pass membrane protein

1.A.54.3.3  Signal peptide peptidase, SppL3 of 385 aas and 9 TMSs. Cleaves the single TMS in the neuronal ceroid lipofuscinoses (NCLs), a group of proteins causing recessive disorders of childhood with overlapping symptoms including vision loss, ataxia, cognitive regression and premature death (Jules et al. 2017). CLN5 is implicated in the recruitment of the retromer complex to endosomes, which is required to sort the lysosomal sorting receptors from endosomes to the trans-Golgi network. It is initially translated as a type II transmembrane protein and subsequently cleaved by SPPL3 into a mature soluble protein consisting of residues 93-407 and an N-terminal fragment is then further cleaved by SPPL3 and SPPL2b and degraded in the proteasome (Jules et al. 2017).
Example: Spp of Homo sapiens [Animals]
Substrates: cation
Protein: A8K546 - cDNA FLJ75194, highly similar to Homo sapiens presenilin-like protein 4 (PSL4 gene) - Homo sapiens (Human) - 9 TMS

1.A.54.3.4  Signal peptide peptidase, Spp
Example: Spp of Drosophila melanogaster [Animals]
Substrates: cation
Protein: Spp (A7KX19) - Signal peptide peptidase - Drosophila melanogaster (Fruit fly) - 9 TMS

1.A.54.3.5  Impas 1 (IMP1, HM13, PSL3, APP, MARP086) possesses endoproteolytic activity against multipass membrane protein substrates, cleaving the presenilin 1 holoprotein (Moliaka et al. 2004).
Example: Impas 1 of Homo sapiens
Protein: HM13 (Q8TCT9) - Signal peptide peptidase - Homo sapiens (Human) - 8 TMS - Cell membrane / Multi-pass membrane protein

1.A.54.4.1  The pre-flagelin peptidase of 230 aas and 6 TMSs, FlaK, with known 3-d structure (3.6Å resolution) (Hu et al. 2011). This protein is a member of the presenilin/GxGD membrane protein family; it plays a dual role as protease and ion-conducting channel and is therefore called a "channzyme" (Kuo et al. 2015).
Example: FlaK of Methanococcus maripaludis [Euryarchaeota]
Substrates: ion
Protein: flaK (Q6LZR9) - Preflagellin peptidase - Methanococcus maripaludis (strain DSM 14266 / JCM 13030 / NBRC 101832 / S2 / LL) - 5 TMS - Cell membrane / Multi-pass membrane protein

1.A.54.4.2  Leader peptidase of 342 aas
Example: Leader peptidase of Natrinema pellirubrum [Euryarchaea]
Substrates: cation
Protein: L0JEP6 - Leader peptidase family protein - Natrinema pellirubrum (strain DSM 15624 / JCM 10476 / NCIMB 786) - 5 TMS

1.A.54.4.3  Type IV leader peptidase of 289 aas and 7 TMSs.
Example: peptidase of Methanobrevibacter smithii [Euryarchaea]
Substrates: cation
Protein: R7PW61 - Type IV leader peptidase - Methanobrevibacter smithii CAG:186 - 7 TMS

1.A.54.4.4  Peptidase of 375 aas and 10 TMSs in a 4 + 1 + 4 +1 TMS arrangement.
Example: Peptidase of Thermococcus sibiricus [Euryarchaea]
Substrates: cation
Protein: C6A3F0 - Archaeal signal peptidase, A24 family - Thermococcus sibiricus (strain MM 739 / DSM 12597) - 10 TMS

1.A.54.4.5  Peptidase of 260 aas
Example: Peptidase of Methanosphaerula palustris [Euryarchaea]
Substrates: cation
Protein: MPAL_RS03465 (B8GFK6) - Peptidase A24A prepilin type IV - Methanosphaerula palustris (strain ATCC BAA-1556 / DSM 19958 / E1-9c) - 6 TMS

1.A.54.5.1  Prepilliin peptidase A24 of 167 aas and 6 TMSs.
Example: Peptidase of Desulfotomaculum hydrothermale [Firmicutes]
Substrates: cation
Protein: K8DX14 - Peptidase A24A prepilin type IV - Desulfotomaculum hydrothermale Lam5 = DSM 18033 - 5 TMS

1.A.54.5.2  Peptidase A24 prepilin type IV of 158 aas
Example: Peptidase of Aminobacterium colombiense [Synergistetes]
Substrates: cation
Protein: D5EFJ5 - Peptidase A24A prepilin type IV - Aminobacterium colombiense (strain DSM 12261 / ALA-1) - 4 TMS

1.A.54.5.3  Peptidase of 286 aas
Example: Peptidase of Acinetobacter pittii [Proteobacteria]
Substrates: cation
Protein: R8YEH7 - Type 4 prepilin-like proteins leader peptide-processing enzyme - Acinetobacter pittii ANC 4050 - 7 TMS - Membrane / Multi-pass membrane protein

1.A.54.5.4  Leader peptidase, PppA or YghH of 269 aas and 8 TMSs. May be able to flip phospholipids from one lipid monolayer to another as a scramblase (Smeijers et al. 2006).
Example: PppA of E. coli
Substrates: phospholipid
Protein: pppA (Q46836) - Prepilin peptidase PppA - Escherichia coli (strain K12) - 8 TMS - Cell inner membrane / Multi-pass membrane protein

1.A.54.6.1  Uncharacterized protein of 229 aas and 6 TMSs.
Example: UP of Thermoplasma volcanium [Euryarchaea]
Protein: Q978Q1 - Uncharacterized protein - Thermoplasma volcanium (strain ATCC 51530 / DSM 4299 / JCM 9571 / NBRC 15438 / GSS1) - 6 TMS